Left side:
- a beta-D-Man-(1->4)-beta-D-GlcNAc-(1->4)-alpha-D-GlcNAc-diphospho-di-trans,poly-cis-dolichol: POLYMER:19511; formula C42H72N2O22P2(C5H8)n-1, charge (-2)(0)n-1; polymer of CHEBI:58472
- GDP-alpha-D-mannose [GDP-α-D-mannose(2−)]: CHEBI:57527; formula C16H23N5O16P2, charge -2; SMILES Nc1nc2c(ncn2[C@@H]2O[C@H](COP(=O)([O-])OP(=O)([O-])O[C@H]3O[C@H](CO)[C@@H](O)[C@H](O)[C@@H]3O)[C@@H](O)[C@H]2O)c(=O)[nH]1
Right side:
- an alpha-D-Man-(1->6)-beta-D-Man-(1->4)-beta-D-GlcNAc-(1->4)-alpha-D-GlcNAc-diphospho-di-trans,poly-cis-dolichol: POLYMER:19514; formula C48H82N2O27P2(C5H8)n-1, charge (-2)(0)n-1; polymer of CHEBI:229641
- GDP [GDP(3−)]: CHEBI:58189; formula C10H12N5O11P2, charge -3; SMILES Nc1nc2c(ncn2[C@@H]2O[C@H](COP(=O)([O-])OP(=O)([O-])[O-])[C@@H](O)[C@H]2O)c(=O)[nH]1
- H(+) [hydron]: CHEBI:15378; formula H, charge 1; SMILES [H+]
Status: approved, chemically balanced.

Enzymes curated in Swiss-Prot (2 proteins, 2 organisms):
- Homo sapiens (Human): ALG2, Alpha-1,3/1,6-mannosyltransferase ALG2 (Q9H553; physiological direction left-to-right; experimental; PMID:35136180)
- Mus musculus (Mouse): Alg2, Alpha-1,3/1,6-mannosyltransferase ALG2 (Q9DBE8; physiological direction left-to-right; by similarity)

Literature: PMID:35136180

These participants make up RHEA:79023: a beta-D-Man-(1->4)-beta-D-GlcNAc-(1->4)-alpha-D-GlcNAc-diphospho-di-trans,poly-cis-dolichol + GDP-alpha-D-mannose = an alpha-D-Man-(1->6)-beta-D-Man-(1->4)-beta-D-GlcNAc-(1->4)-alpha-D-GlcNAc-diphospho-di-trans,poly-cis-dolichol + GDP + H(+)
